3-keto-butanoyl-CoA (cpd16780) in ModelSEED biochemistry

Formed in:
- NAD + 3-Hydroxybutanoyl-CoA <=> NADH + H+ + 3-keto-butanoyl-CoA (rxn12972)
Consumed in:
- CoA + 3-keto-butanoyl-CoA <=> 2 Acetyl-CoA (rxn13056)